2-Amino-3-oxo-4-phosphonooxybutyrate (cpd04539) in ModelSEED biochemistry

formula C4H6NO7P, charge -2, mass 212.0; SMILES [NH3+][C@H](C(=O)[O-])C(=O)COP(=O)([O-])[O-]; InChIKey LMKSRFWSQAKTOE-VKHMYHEASA-L

Synonyms: (2S)-2-Amino-3-oxo-4-phosphonooxybutanoate; (2S)-2-amino-3-oxo-4-(phosphooxy)butanoate; (2S)-2-amino-3-oxo-4-phosphonooxybutanoate; (2S)-2-amino-3-oxo-4-phosphooxybutanoate; (2S)-2-azaniumyl-3-oxo-4-(phosphonatooxy)butanoate; 2-amino-3-oxo-4-phosphooxybutyrate; L-2-Amino-3-oxo-4-phosphonooxybutyrate; L-2-amino-3-oxo-4-phosphonooxybutyrate

KEGG C07335; MetaCyc 2-AMINO-3-OXO-4-PHOSPHONOOXYBUTYRATE; ChEBI 77851

Formed in:
- NAD + 4-(Phosphonooxy)-threonine <=> NADH + H+ + 2-Amino-3-oxo-4-phosphonooxybutyrate (rxn03951, EC 1.1.1.262)
- NAD + 4-(Phosphonooxy)-L-threonine <=> NADH + H+ + 2-Amino-3-oxo-4-phosphonooxybutyrate (rxn16876, EC 1.1.1.262)
Consumed in:
- H+ + 2-Amino-3-oxo-4-phosphonooxybutyrate => CO2 + 3-Amino-2-oxopropyl phosphate (rxn05116)